Titanocene Y
organism not stated, Comparative Toxicogenomics Database, MeSH C518838

Interactions in context:
- FADD protein affects the susceptibility to Titanocene Y (PMID 21986259)
